Organism: Candida albicans (strain SC5314 / ATCC MYA-2876) (Yeast)

Sub-pathway: dehydro-D-arabinono-1,4-lactone from D-arabinose
Step 2 of 2: D-arabinono-1,4-lactone oxidase, gene ALO1 (CAALFM_CR09790WA), UniProt O93852, EC 1.1.3.37, 1.1.3.8, 1.3.3.12
  D-arabinono-1,4-lactone + O2 => dehydro-D-arabinono-1,4-lactone + H2O2 + H(+) [RHEA:23756] PMID:7957197
  L-ascorbate + H2O2 + H(+) => L-galactono-1,4-lactone + O2 [RHEA:20617] PMID:7957197
  L-gulono-1,4-lactone + O2 => L-ascorbate + H2O2 + H(+) [RHEA:32363] PMID:7957197
  L-xylono-1,4-lactone + O2 => dehydro-L-arabinono-1,4-lactone + H2O2 + H(+) [RHEA:68360] PMID:7957197
  Cofactors: FAD
  Evidence for the pathway: experimental (PMID:7957197)

Pathway: D-erythroascorbate biosynthesis (cofactor biosynthesis) in Candida albicans (strain SC5314 / ATCC MYA-2876) (Yeast).
